Operon: yphC to gpsA operon
Species: Bacillus subtilis 168
Database: SubtiWiki

Genes in order:
1. yphC
2. gpsA (BSU_22830): glycerol-3-phosphate dehydrogenase (NAD)
